tRNA-Containing-N2-Methylguanine-10 (cpd28559) in ModelSEED biochemistry

formula C11H13N5O11P2R2, charge -2; SMILES *OP(=O)([O-])OC[C@H]1O[C@@H](n2cnc3c(=O)[nH]c(NC)nc32)[C@H](O)[C@@H]1OP(=O)([O-])O*

Synonyms: an N2-methylguanine10 in tRNA

MetaCyc tRNA-Containing-N2-Methylguanine-10

Formed in:
- S-Adenosyl-L-methionine + Guanine10-in-tRNA <=> S-Adenosyl-homocysteine + H+ + tRNA-Containing-N2-Methylguanine-10 (rxn22829, EC 2.1.1.214)
Consumed in:
- S-Adenosyl-L-methionine + tRNA-Containing-N2-Methylguanine-10 <=> S-Adenosyl-homocysteine + H+ + tRNA-Containing-N2-dimethylguanine-10 (rxn22831)